Elvucitabine (USAN/INN)
KEGG drug D03981

## Properties
- Formula: C9H10FN3O3
- Exact mass: 227.0706
- Mol weight: 227.19

## Efficacy
- Antiviral, Reverse transcriptase inhibitor

## Targets
- HIV-1 reverse transcriptase

## Pathways of the targets
- Viral genome structure (ko03230)
- Viral replication (ko03240)
- Viral life cycle - HIV-1 (ko03250)

## Class
- Antiviral
- DG01890  Nucleoside reverse transcriptase inhibitor (NRTI)
- DG01440  Arabinofuranosyl type antiviral
- DG03107  Anti-HIV agent
- DG01656  HIV reverse transcriptase inhibitor

## Classification
- Drug groups > Antiviral > DG01890  Nucleoside reverse transcriptase inhibitor (NRTI)
- Drug groups > Antiviral > DG01440  Arabinofuranosyl type antiviral
- Drug groups > Antiviral > DG03107  Anti-HIV agent > DG01656  HIV reverse transcriptase inhibitor
- Antimicrobials > Antivirals > Genome replication inhibitor > HIV reverse transcriptase inhibitor

## Cross-references
- CAS: 181785-84-2
- PubChem: 47205964
- LigandBox: D03981
- J-GLOBAL: J746.100C
